# ath-miR857

Organism: Arabidopsis thaliana
Source: miRTarBase
Content: experimentally tested microRNA to target interactions; genes are those of the organism named

Weak evidence from qRT-PCR, PMID 18408011 (1):
LAC7
